Reaction: an L-alpha-amino acid (MNXM381) + 2-Oxo-7-methylthioheptanoic acid (MNXM3820) = a 2-oxo acid + L-trihomomethionine (MNXM730749)
Not balanced or not checked.

The same reaction in each source database:
- KEGG: 2-Oxo-7-methylthioheptanoic acid + L-Amino acid <=> Trihomomethionine + 2-Oxo acid

Names: trihomomethionine:2-oxo-acid aminotransferase
EC numbers: 2.6.1.-
Source identifiers: KEGG R08630
MetaNetX MNXR150359
